N-(1-azabicyclo(2.2.2)oct-3-yl)furo(2,3-c)pyridine-5-carboxamide
Mus musculus, Comparative Toxicogenomics Database, MeSH C513163

Interactions in context:
- methyllycaconitine inhibits the reaction [N-(1-azabicyclo(2.2.2)oct-3-yl)furo(2,3-c)pyridine-5-carboxamide inhibits the reaction [APP protein modified form results in decreased expression of CHRNA7 protein]] (PMID 25881725)
- N-(1-azabicyclo(2.2.2)oct-3-yl)furo(2,3-c)pyridine-5-carboxamide inhibits the reaction [APP protein modified form results in decreased expression of CHRNA7 protein] (PMID 25881725)
- methyllycaconitine inhibits the reaction [N-(1-azabicyclo(2.2.2)oct-3-yl)furo(2,3-c)pyridine-5-carboxamide inhibits the reaction [Estradiol affects the expression of IL1B mRNA]] (PMID 27766701)
- N-(1-azabicyclo(2.2.2)oct-3-yl)furo(2,3-c)pyridine-5-carboxamide inhibits the reaction [Estradiol affects the expression of IL1B mRNA] (PMID 27766701)

Effects on cell and tissue processes:
- GW 6471 inhibits the reaction [N-(1-azabicyclo(2.2.2)oct-3-yl)furo(2,3-c)pyridine-5-carboxamide results in decreased behavioral response to formalin induced pain], in Foot (PMID 28606623)
- N-(1-azabicyclo(2.2.2)oct-3-yl)furo(2,3-c)pyridine-5-carboxamide results in decreased behavioral response to formalin induced pain, in Foot (PMID 28606623)
